3-O-beta-D-glucosyl-daphnetin (cpd30768) in ModelSEED biochemistry

formula C15H16O9, charge 0, mass 340.286; SMILES O=c1oc2c(O)cccc2cc1O[C@@H]1O[C@H](CO)[C@@H](O)[C@H](O)[C@H]1O; InChIKey VCIMNIQSJCTEII-BJIWRROBSA-N

MetaCyc CPD-14434

Formed in:
- UDP-GLUCOSE + 7,8-Dihydroxy-2H-1-benzopyran-2-one <=> UDP + H+ + 3-O-beta-D-glucosyl-daphnetin (rxn37729, EC 2.4.1.91)
- UDP-glucose + 7,8-Dihydroxy-2H-1-benzopyran-2-one <=> UDP + H+ + 3-O-beta-D-glucosyl-daphnetin (rxn37730, EC 2.4.1.91)
- UDP-glucose + Daphnetin => UDP + H+ + 3-O-beta-D-glucosyl-daphnetin (rxn48413)